Type: phenotype
Organism: Homo sapiens

Curated causal relations that act on it:
- PAX2 (Paired box protein Pax-2) up-regulates the activity of [this phenotype] (indirect).
  Evidence (PMID 8575306; Mus musculus): Pax-2 is required for multiple steps during the differentiation of intermediate mesoderm. In addition, Pax-2 mouse mutants provide an animal model for human hereditary kidney diseases.
- WT1 (Wilms tumor protein) up-regulates the activity of [this phenotype] (indirect).
  Evidence (PMID 10101119; Mus musculus): The Wilms' Tumour gene WT1 has important functions during development. Knock-out mice were shown to have defects in the urogenital system and to die at embryonic day E13.5, probably due to heart failure.

Regulated entity: Urogenital_tract
Identifier: SIGNOR-PH71